Organism: Mus musculus
Source: TRRUST v2
Content: regulatory links found by sentence-based text mining and checked by hand

Activated targets (1):
- Pou5f1 (POU domain, class 5, transcription factor 1): PMID 10692469

Transcription factor: Elp3 (elongator acetyltransferase complex subunit 3)
